OptFlux repository model iLB1027: Cofactor biosynthesis: Lipoate biosynthesis
Organism: an organism that the file does not name
2 reactions and 6 genes.
The model file names no subsystems; reactions are grouped by the subsystem or pathway that their identifiers have in BiGG, VMH, KEGG or MetaCyc, so a group may be only a fragment of its pathway.

1. Octanoyl-[acp]:sulfur sulfurtransferase
   2 L-Cysteine + 2 Ferredoxin (reduced) [2Fe-2S] + 2 S-Adenosyl-L-methionine + Octanoyl-[acyl-carrier protein] (C8:0) -> 2 Ferredoxin (oxidized) [2Fe-2S] + 2 L-Methionine + Lipoyl-[acp] + 2 5-Deoxyadenosine + 2 L-Alanine  (mitochondrion)
   Genes: ((((G_303370 and G_311683) and G_305304) or ((G_303370 and G_311683) and G_303106)) or ((G_306492 and G_311683) and G_305304)) or ((G_306492 and G_311683) and G_303106)

2. Lipoyl-ACP:protein lipoyltransferase
   NH4+ + Lipoyl-[acp] -> Acyl-carrier protein + Lipoamide + H+  (mitochondrion)
   Genes: G_304908

Genes: G_304908, G_303370, G_311683, G_305304, G_303106, G_306492